iUTI89_1310: Transport, Inner Membrane (part 1 of 2)
Organism: Escherichia coli UTI89
325 reactions and 231 genes.

1. 1,4-alpha-D-glucan transport via ABC system (periplasm) (14GLUCANabcpp)
   1,4-alpha-D-glucan [periplasm] + ATP [cytosol] + H2O [cytosol] => 1,4-alpha-D-glucan [cytosol] + ADP [cytosol] + H+ [cytosol] + Phosphate [cytosol]
   Genes: malE and malF and malG and malK

2. 2,3-diaminopropionate transport in via proton symport (23DAPPAt2pp)
   2,3-diaminopropionate [periplasm] + H+ [periplasm] => 2,3-diaminopropionate [cytosol] + H+ [cytosol]

3. 2-Acyl-sn-glycero-3-phosphatidate (n-C12:0) transporter via facilitated diffusion (periplasm) (2AGPA120tipp)
   2-dodecanoyl-sn-glycerol 3-phosphate [periplasm] => 2-dodecanoyl-sn-glycerol 3-phosphate [cytosol]
   Genes: ygeD

4. 2-Acyl-sn-glycero-3-phosphatidate (n-C14:0) transporter via facilitated diffusion (periplasm) (2AGPA140tipp)
   2-tetradecanoyl-sn-glycerol 3-phosphate [periplasm] => 2-tetradecanoyl-sn-glycerol 3-phosphate [cytosol]
   Genes: ygeD

5. 2-Acyl-sn-glycero-3-phosphatidate (n-C14:1) transporter via facilitated diffusion (periplasm) (2AGPA141tipp)
   2-tetradec-7-enoyl-sn-glycerol 3-phosphate [periplasm] => 2-tetradec-7-enoyl-sn-glycerol 3-phosphate [cytosol]
   Genes: ygeD

6. 2-Acyl-sn-glycero-3-phosphatidate (n-C16:0) transporter via facilitated diffusion (periplasm) (2AGPA160tipp)
   2-hexadecanoyl-sn-glycerol 3-phosphate [periplasm] => 2-hexadecanoyl-sn-glycerol 3-phosphate [cytosol]
   Genes: ygeD

7. 2-Acyl-sn-glycero-3-phosphatidate (n-C16:1) transporter via facilitated diffusion (periplasm) (2AGPA161tipp)
   2-hexadec-9-enoyl-sn-glycerol 3-phosphate [periplasm] => 2-hexadec-9-enoyl-sn-glycerol 3-phosphate [cytosol]
   Genes: ygeD

8. 2-Acyl-sn-glycero-3-phosphatidate (n-C18:0) transporter via facilitated diffusion (periplasm) (2AGPA180tipp)
   2-octadecanoyl-sn-glycerol 3-phosphate [periplasm] => 2-octadecanoyl-sn-glycerol 3-phosphate [cytosol]
   Genes: ygeD

9. 2-Acyl-sn-glycero-3-phosphatidate (n-C18:1) transporter via facilitated diffusion (periplasm) (2AGPA181tipp)
   2-octadec-11-enoyl-sn-glycerol 3-phosphate [periplasm] => 2-octadec-11-enoyl-sn-glycerol 3-phosphate [cytosol]
   Genes: ygeD

10. 2-Acyl-sn-glycero-3-phosphoethanolamine (n-C12:0) transporter via facilitated diffusion (periplasm) (2AGPE120tipp)
   2-Acyl-sn-glycero-3-phosphoethanolamine (n-C12:0) [periplasm] => 2-Acyl-sn-glycero-3-phosphoethanolamine (n-C12:0) [cytosol]
   Genes: ygeD

11. 2-Acyl-sn-glycero-3-phosphoethanolamine (n-C14:0) transporter via facilitated diffusion (periplasm) (2AGPE140tipp)
   2-Acyl-sn-glycero-3-phosphoethanolamine (n-C14:0) [periplasm] => 2-Acyl-sn-glycero-3-phosphoethanolamine (n-C14:0) [cytosol]
   Genes: ygeD

12. 2-Acyl-sn-glycero-3-phosphoethanolamine (n-C14:1) transporter via facilitated diffusion (periplasm) (2AGPE141tipp)
   2-Acyl-sn-glycero-3-phosphoethanolamine (n-C14:1) [periplasm] => 2-Acyl-sn-glycero-3-phosphoethanolamine (n-C14:1) [cytosol]
   Genes: ygeD

13. 2-Acyl-sn-glycero-3-phosphoethanolamine (n-C16:0) transporter via facilitated diffusion (periplasm) (2AGPE160tipp)
   2-Acyl-sn-glycero-3-phosphoethanolamine (n-C16:0) [periplasm] => 2-Acyl-sn-glycero-3-phosphoethanolamine (n-C16:0) [cytosol]
   Genes: ygeD

14. 2-Acyl-sn-glycero-3-phosphoethanolamine (n-C16:1) transporter via facilitated diffusion (periplasm) (2AGPE161tipp)
   2-Acyl-sn-glycero-3-phosphoethanolamine (n-C16:1) [periplasm] => 2-Acyl-sn-glycero-3-phosphoethanolamine (n-C16:1) [cytosol]
   Genes: ygeD

15. 2-Acyl-sn-glycero-3-phosphoethanolamine (n-C18:0) transporter via facilitated diffusion (periplasm) (2AGPE180tipp)
   2-Acyl-sn-glycero-3-phosphoethanolamine (n-C18:0) [periplasm] => 2-Acyl-sn-glycero-3-phosphoethanolamine (n-C18:0) [cytosol]
   Genes: ygeD

16. 2-Acyl-sn-glycero-3-phosphoethanolamine (n-C18:1) transporter via facilitated diffusion (periplasm) (2AGPE181tipp)
   2-Acyl-sn-glycero-3-phosphoethanolamine (n-C18:1) [periplasm] => 2-Acyl-sn-glycero-3-phosphoethanolamine (n-C18:1) [cytosol]
   Genes: ygeD

17. 2-Acyl-sn-glycero-3-phosphoglycerol (n-C12:0) transporter via facilitated diffusion (periplasm) (2AGPG120tipp)
   2-Acyl-sn-glycero-3-phosphoglycerol (n-C12:0) [periplasm] => 2-Acyl-sn-glycero-3-phosphoglycerol (n-C12:0) [cytosol]
   Genes: ygeD

18. 2-Acyl-sn-glycero-3-phosphoglycerol (n-C14:0) transporter via facilitated diffusion (periplasm) (2AGPG140tipp)
   2-Acyl-sn-glycero-3-phosphoglycerol (n-C14:0) [periplasm] => 2-Acyl-sn-glycero-3-phosphoglycerol (n-C14:0) [cytosol]
   Genes: ygeD

19. 2-Acyl-sn-glycero-3-phosphoglycerol (n-C14:1) transporter via facilitated diffusion (periplasm) (2AGPG141tipp)
   2-Acyl-sn-glycero-3-phosphoglycerol (n-C14:1) [periplasm] => 2-Acyl-sn-glycero-3-phosphoglycerol (n-C14:1) [cytosol]
   Genes: ygeD

20. 2-Acyl-sn-glycero-3-phosphoglycerol (n-C16:0) transporter via facilitated diffusion (periplasm) (2AGPG160tipp)
   2-Acyl-sn-glycero-3-phosphoglycerol (n-C16:0) [periplasm] => 2-Acyl-sn-glycero-3-phosphoglycerol (n-C16:0) [cytosol]
   Genes: ygeD

21. 2-Acyl-sn-glycero-3-phosphoglycerol (n-C16:1) transporter via facilitated diffusion (periplasm) (2AGPG161tipp)
   2-Acyl-sn-glycero-3-phosphoglycerol (n-C16:1) [periplasm] => 2-Acyl-sn-glycero-3-phosphoglycerol (n-C16:1) [cytosol]
   Genes: ygeD

22. 2-Acyl-sn-glycero-3-phosphoglycerol (n-C18:0) transporter via facilitated diffusion (periplasm) (2AGPG180tipp)
   2-Acyl-sn-glycero-3-phosphoglycerol (n-C18:0) [periplasm] => 2-Acyl-sn-glycero-3-phosphoglycerol (n-C18:0) [cytosol]
   Genes: ygeD

23. 2-Acyl-sn-glycero-3-phosphoglycerol (n-C18:1) transporter via facilitated diffusion (periplasm) (2AGPG181tipp)
   2-Acyl-sn-glycero-3-phosphoglycerol (n-C18:1) [periplasm] => 2-Acyl-sn-glycero-3-phosphoglycerol (n-C18:1) [cytosol]
   Genes: ygeD

24. 1,2 diacylglycerol transport via flipping (periplasm to cytoplasm, n-C12:0) (12DGR120tipp)
   1,2-Diacyl-sn-glycerol (didodecanoyl, n-C12:0) [periplasm] => 1,2-Diacyl-sn-glycerol (didodecanoyl, n-C12:0) [cytosol]

25. 1,2 diacylglycerol transport via flipping (periplasm to cytoplasm, n-C14:0) (12DGR140tipp)
   1,2-Diacyl-sn-glycerol (ditetradecanoyl, n-C14:0) [periplasm] => 1,2-Diacyl-sn-glycerol (ditetradecanoyl, n-C14:0) [cytosol]

26. 1,2 diacylglycerol transport via flipping (periplasm to cytoplasm, n-C14:1) (12DGR141tipp)
   1,2-Diacyl-sn-glycerol (ditetradec-7-enoyl, n-C14:1) [periplasm] => 1,2-Diacyl-sn-glycerol (ditetradec-7-enoyl, n-C14:1) [cytosol]

27. 1,2 diacylglycerol transport via flipping (periplasm to cytoplasm, n-C16:0) (12DGR160tipp)
   1,2-Diacyl-sn-glycerol (dihexadecanoyl, n-C16:0) [periplasm] => 1,2-Diacyl-sn-glycerol (dihexadecanoyl, n-C16:0) [cytosol]

28. 1,2 diacylglycerol transport via flipping (periplasm to cytoplasm, n-C16:1) (12DGR161tipp)
   1,2-Diacyl-sn-glycerol (dihexadec-9-enoyl, n-C16:1) [periplasm] => 1,2-Diacyl-sn-glycerol (dihexadec-9-enoyl, n-C16:1) [cytosol]

29. 1,2 diacylglycerol transport via flipping (periplasm to cytoplasm, n-C18:0) (12DGR180tipp)
   1,2-Diacyl-sn-glycerol (dioctadecanoyl, n-C18:0) [periplasm] => 1,2-Diacyl-sn-glycerol (dioctadecanoyl, n-C18:0) [cytosol]

30. 1,2 diacylglycerol transport via flipping (periplasm to cytoplasm, n-C18:1) (12DGR181tipp)
   1,2-Diacyl-sn-glycerol (dioctadec-11-enoyl, n-C18:1) [periplasm] => 1,2-Diacyl-sn-glycerol (dioctadec-11-enoyl, n-C18:1) [cytosol]

31. (R)-Propane-1,2-diol facilitated transport (periplasm) (12PPDRtpp)
   (R)-Propane-1,2-diol [periplasm] <=> (R)-Propane-1,2-diol [cytosol]

32. (S)-Propane-1,2-diol facilitated transport (periplasm) (12PPDStpp)
   (S)-Propane-1,2-diol [periplasm] <=> (S)-Propane-1,2-diol [cytosol]

33. 3-hydroxypropionate transport via proton symport (periplasm) (3HPPtpp)
   3-Hydroxypropanoate [cytosol] + H+ [cytosol] => 3-Hydroxypropanoate [periplasm] + H+ [periplasm]

34. 5-Methylthio-D-ribose transport via proton symport (periplasm) (5MTRtpp)
   5-Methylthio-D-ribose [cytosol] + H+ [cytosol] => 5-Methylthio-D-ribose [periplasm] + H+ [periplasm]

35. Acetoacetate transport via proton symport  (periplasm) (ACACt2pp)
   Acetoacetate [periplasm] + H+ [periplasm] <=> Acetoacetate [cytosol] + H+ [cytosol]
   Genes: atoE

36. Acetaldehyde reversible transport (periplasm) (ACALDtpp)
   Acetaldehyde [periplasm] <=> Acetaldehyde [cytosol]
   Genes: none (spontaneous)

37. 5-Dehydro-D-gluconate transport via proton symport, reversible (periplasm) (5DGLCNt2rpp)
   5-Dehydro-D-gluconate [periplasm] + H+ [periplasm] <=> 5-Dehydro-D-gluconate [cytosol] + H+ [cytosol]
   Genes: idnT

38. N-acetyl-D-mannosamine transport via PTS  (periplasm) (ACMANAptspp)
   N-Acetyl-D-mannosamine [periplasm] + Phosphoenolpyruvate [cytosol] => N-Acetyl-D-mannosamine 6-phosphate [cytosol] + Pyruvate [cytosol]
   Genes: manX and manY and manZ and ptsH and ptsI

39. Pyruvate reversible transport via proton symport (periplasm) (PYRt2rpp)
   H+ [periplasm] + Pyruvate [periplasm] <=> H+ [cytosol] + Pyruvate [cytosol]

40. N-Acetyl-D-glucosamine transport via PEP:Pyr PTS  (periplasm) (ACGAptspp)
   N-Acetyl-D-glucosamine [periplasm] + Phosphoenolpyruvate [cytosol] => N-Acetyl-D-glucosamine 6-phosphate [cytosol] + Pyruvate [cytosol]
   Genes: (crr and UTI89_C1228 and ptsH and ptsI) or (nagE and ptsH and ptsI)

41. N-acetylmuramate transport via PEP:Pyr PTS (periplasm) (ACMUMptspp)
   N-Acetylmuramate [periplasm] + Phosphoenolpyruvate [cytosol] => N-acetylmuramate 6-phosphate [cytosol] + Pyruvate [cytosol]
   Genes: crr and UTI89_C2761 and ptsH and ptsI

42. N-acetylneuraminate proton symport (periplasm) (ACNAMt2pp)
   N-Acetylneuraminate [periplasm] + H+ [periplasm] => N-Acetylneuraminate [cytosol] + H+ [cytosol]
   Genes: nanT

43. Adenosine transport in via proton symport (periplasm) (ADNt2pp_copy1)
   Adenosine [periplasm] + H+ [periplasm] => Adenosine [cytosol] + H+ [cytosol]
   Genes: nupG or nupC

44. Adenosine transport in via proton symport (periplasm) (ADNt2pp_copy2)
   Adenosine [periplasm] + H+ [periplasm] <=> Adenosine [cytosol] + H+ [cytosol]
   Genes: xapB

45. Adenosylcobalamin transport via ABC system (periplasm) (ADOCBLabcpp)
   Adenosylcobalamin [periplasm] + ATP [cytosol] + H2O [cytosol] => Adenosylcobalamin [cytosol] + ADP [cytosol] + H+ [cytosol] + Phosphate [cytosol]
   Genes: btuC and btuD and yadT

46. O-Acetyl-L-serine export via facilitated transport (ACSERtpp)
   O-Acetyl-L-serine [cytosol] => O-Acetyl-L-serine [periplasm]
   Genes: yfiK or ydeD

47. Acetate reversible transport via proton symport (periplasm) (ACt2rpp)
   Acetate [periplasm] + H+ [periplasm] <=> Acetate [cytosol] + H+ [cytosol]

48. Na+/Acetate symport (periplasm) (ACt4pp)
   Acetate [periplasm] + Sodium [periplasm] => Acetate [cytosol] + Sodium [cytosol]
   Genes: yjcG

49. Adenine transport via proton symport (reversible) (periplasm) (ADEt2rpp)
   Adenine [periplasm] + H+ [periplasm] <=> Adenine [cytosol] + H+ [cytosol]
   Genes: yicE or yicO

50. 2-oxoglutarate reversible transport via symport (periplasm) (AKGt2rpp)
   2-Oxoglutarate [periplasm] + H+ [periplasm] <=> 2-Oxoglutarate [cytosol] + H+ [cytosol]
   Genes: kgtP

51. L-alanine transport via ABC system (periplasm) (ALAabcpp)
   L-Alanine [periplasm] + ATP [cytosol] + H2O [cytosol] => ADP [cytosol] + L-Alanine [cytosol] + H+ [cytosol] + Phosphate [cytosol]
   Genes: livF and livG and livH and livJ and livM

52. L-alanine transport in via proton symport (periplasm) (ALAt2pp_copy2)
   L-Alanine [periplasm] + H+ [periplasm] <=> L-Alanine [cytosol] + H+ [cytosol]

53. L-alanine transport in via proton symport (periplasm) (ALAt2pp_copy1)
   L-Alanine [periplasm] + H+ [periplasm] => L-Alanine [cytosol] + H+ [cytosol]
   Genes: cycA

54. D-alanyl-D-alanine (DalaDala) transport via ABC system (periplasm) (ALAALAabcpp)
   D-Alanyl-D-alanine [periplasm] + ATP [cytosol] + H2O [cytosol] => ADP [cytosol] + D-Alanyl-D-alanine [cytosol] + H+ [cytosol] + Phosphate [cytosol]
   Genes: dppA and dppB and dppC and dppD and dppF

55. L-alanine transport in via sodium symport (periplasm) (ALAt4pp)
   L-Alanine [periplasm] + Sodium [periplasm] => L-Alanine [cytosol] + Sodium [cytosol]
   Genes: yaaJ

56. Allantoin transport in via proton symport (periplasm) (ALLTNt2rpp)
   Allantoin [periplasm] + H+ [periplasm] <=> Allantoin [cytosol] + H+ [cytosol]
   Genes: ybbW

57. D-allose transport via ABC system (periplasm) (ALLabcpp)
   D-Allose [periplasm] + ATP [cytosol] + H2O [cytosol] => ADP [cytosol] + D-Allose [cytosol] + H+ [cytosol] + Phosphate [cytosol]
   Genes: alsA and yjcX and alsC

58. Aerobactin transport via ABC system (periplasm) (ARBTNabcpp)
   Aerobactin [periplasm] + ATP [cytosol] + H2O [cytosol] => ADP [cytosol] + Aerobactin [cytosol] + H+ [cytosol] + Phosphate [cytosol]
   Genes: fhuB and fhuC and fhuD

59. Arbutin transport via PEP:Pyr PTS (periplasm) (ARBTptspp)
   Arbutin [periplasm] + Phosphoenolpyruvate [cytosol] => Arbutin 6-phosphate [cytosol] + Pyruvate [cytosol]
   Genes: (bglF and ptsH and ptsI) or (ascF and ptsH and ptsI)

60. L-ascorbate transport via PEP:Pyr PTS (periplasm) (ASCBptspp)
   L-Ascorbate [periplasm] + Phosphoenolpyruvate [cytosol] => L-ascorbate-6-phosphate [cytosol] + Pyruvate [cytosol]
   Genes: ptsH and ptsI and sgaA and sgaB and sgaT

61. L-asparagine transport via ABC system (periplasm) (ASNabcpp)
   L-Asparagine [periplasm] + ATP [cytosol] + H2O [cytosol] => ADP [cytosol] + L-Asparagine [cytosol] + H+ [cytosol] + Phosphate [cytosol]

62. L-asparagine reversible transport via proton symport (periplasm) (ASNt2rpp)
   L-Asparagine [periplasm] + H+ [periplasm] <=> L-Asparagine [cytosol] + H+ [cytosol]
   Genes: ansP

63. L-aspartate transport via ABC system (periplasm) (ASPabcpp), EC 3.6.3.21
   L-Aspartate [periplasm] + ATP [cytosol] + H2O [cytosol] => ADP [cytosol] + L-Aspartate [cytosol] + H+ [cytosol] + Phosphate [cytosol]
   Genes: ybeJ and gltJ and gltK and gltL

64. L-aspartate transport in via proton symport (periplasm) (ASPt2pp_copy2)
   L-Aspartate [periplasm] + H+ [periplasm] <=> L-Aspartate [cytosol] + H+ [cytosol]

65. Aspartate transport via proton symport (2 H) (periplasm) (ASPt2_2pp)
   L-Aspartate [periplasm] + 2 H+ [periplasm] => L-Aspartate [cytosol] + 2 H+ [cytosol]
   Genes: dctA

66. L-asparate transport via proton symport (3 H) (periplasm) (ASPt2_3pp)
   L-Aspartate [periplasm] + 3 H+ [periplasm] => L-Aspartate [cytosol] + 3 H+ [cytosol]
   Genes: dcuA or dcuB

67. L-aspartate transport in via proton symport (periplasm) (ASPt2pp_copy1)
   L-Aspartate [periplasm] + H+ [periplasm] => L-Aspartate [cytosol] + H+ [cytosol]
   Genes: gltP

68. Beta-alanine transport in via proton symport (periplasm) (BALAt2pp)
   Beta-Alanine [periplasm] + H+ [periplasm] => Beta-Alanine [cytosol] + H+ [cytosol]
   Genes: cycA

69. Biotin transport via proton symport (periplasm) (BTNt2ipp)
   Biotin [periplasm] + H+ [periplasm] => Biotin [cytosol] + H+ [cytosol]

70. Butanesulfonate transport via ABC system (periplasm) (BUTSO3abcpp)
   ATP [cytosol] + Butanesulfonate [periplasm] + H2O [cytosol] => ADP [cytosol] + Butanesulfonate [cytosol] + H+ [cytosol] + Phosphate [cytosol]
   Genes: (ycbO and ycbE and ycbM) or (tauA and tauB and tauC)

71. Butyrate transport via proton symport, reversible (periplasm) (BUTt2rpp)
   Butyrate (n-C4:0) [periplasm] + H+ [periplasm] <=> Butyrate (n-C4:0) [cytosol] + H+ [cytosol]
   Genes: atoE

72. L-Cysteinylglycine (Cys-Gly) transport via ABC system (periplasm) (CGLYabcpp)
   ATP [cytosol] + Cys Gly [periplasm] + H2O [cytosol] => ADP [cytosol] + Cys Gly [cytosol] + H+ [cytosol] + Phosphate [cytosol]
   Genes: dppA and dppB and dppC and dppD and dppF

73. Choline transport via ABC system (periplasm) (CHLabcpp)
   ATP [cytosol] + Choline [periplasm] + H2O [cytosol] => ADP [cytosol] + Choline [cytosol] + H+ [cytosol] + Phosphate [cytosol]
   Genes: yehW and yehX and yehY and yehZ

74. Choline transport via proton symport (periplasm) (CHLt2pp)
   Choline [periplasm] + H+ [periplasm] => Choline [cytosol] + H+ [cytosol]
   Genes: betT

75. Chitobiose transport via PEP:Pyr PTS (periplasm) (CHTBSptspp)
   N,N'-diacetylchitobiose [periplasm] + Phosphoenolpyruvate [cytosol] => Diacetylchitobiose-6-phosphate [cytosol] + Pyruvate [cytosol]
   Genes: ptsI

76. Cobinamide transport via ABC system (uptake, periplasm) (CBIuabcpp), EC 3.6.3.33
   ATP [cytosol] + Cobinamide [periplasm] + H2O [cytosol] => ADP [cytosol] + Cobinamide [cytosol] + H+ [cytosol] + Phosphate [cytosol]
   Genes: btuC and btuD and yadT

77. Cob(1)alamin transport via ABC system (periplasm) (CBL1abcpp), EC 3.6.3.33
   ATP [cytosol] + Cob(I)alamin [periplasm] + H2O [cytosol] => ADP [cytosol] + Cob(I)alamin [cytosol] + H+ [cytosol] + Phosphate [cytosol]
   Genes: btuC and btuD and yadT

78. CO2 transporter via diffusion (periplasm) (CO2tpp)
   CO2 [periplasm] <=> CO2 [cytosol]
   Genes: none (spontaneous)

79. D-cysteine uptake via ABC system (periplasm) (CYSDabcpp)
   ATP [cytosol] + D-Cysteine [periplasm] + H2O [cytosol] => ADP [cytosol] + D-Cysteine [cytosol] + H+ [cytosol] + Phosphate [cytosol]

80. Cytidine transport in via proton symport (periplasm) (CYTDt2pp_copy1)
   Cytidine [periplasm] + H+ [periplasm] => Cytidine [cytosol] + H+ [cytosol]
   Genes: nupC or nupG

81. Cytidine transport in via proton symport (periplasm) (CYTDt2pp_copy2)
   Cytidine [periplasm] + H+ [periplasm] <=> Cytidine [cytosol] + H+ [cytosol]
   Genes: xapB

82. D-lactate transport via proton symport (periplasm) (D_LACt2pp)
   H+ [periplasm] + D-Lactate [periplasm] <=> H+ [cytosol] + D-Lactate [cytosol]
   Genes: glcA

83. Deoxyadenosine transport in via proton symport (periplasm) (DADNt2pp)
   Deoxyadenosine [periplasm] + H+ [periplasm] => Deoxyadenosine [cytosol] + H+ [cytosol]
   Genes: nupG or nupC

84. Deoxycytidine transport in via proton symport (periplasm) (DCYTt2pp)
   Deoxycytidine [periplasm] + H+ [periplasm] => Deoxycytidine [cytosol] + H+ [cytosol]
   Genes: nupC or nupG

85. 2-dehydro-3-deoxy-D-gluconate transport via proton symport, reversible (periplasm) (DDGLCNt2rpp)
   2-Dehydro-3-deoxy-D-gluconate [periplasm] + H+ [periplasm] <=> 2-Dehydro-3-deoxy-D-gluconate [cytosol] + H+ [cytosol]
   Genes: kdgT

86. D-alanine transport in via proton symport (periplasm) (DALAt2pp)
   D-Alanine [periplasm] + H+ [periplasm] => D-Alanine [cytosol] + H+ [cytosol]
   Genes: cycA

87. Deoxyguanosine transport in via proton symport (periplasm) (DGSNt2pp)
   Deoxyguanosine [periplasm] + H+ [periplasm] => Deoxyguanosine [cytosol] + H+ [cytosol]
   Genes: nupG

88. M-diaminopimelic acid ABC transport (periplasm) (DAPabcpp)
   Meso-2,6-Diaminoheptanedioate [periplasm] + ATP [cytosol] + H2O [cytosol] => Meso-2,6-Diaminoheptanedioate [cytosol] + ADP [cytosol] + H+ [cytosol] + Phosphate [cytosol]

89. Dihydroxyacetone transport via facilitated diffusion (periplasm) (DHAtpp)
   Dihydroxyacetone [periplasm] <=> Dihydroxyacetone [cytosol]

90. Deoxyinosine transport in via proton symport (periplasm) (DINSt2pp)
   Deoxyinosine [periplasm] + H+ [periplasm] => Deoxyinosine [cytosol] + H+ [cytosol]
   Genes: nupG

91. Coprogen transport via ABC system (periplasm) (CPGNabcpp)
   ATP [cytosol] + Coprogen [periplasm] + H2O [cytosol] => ADP [cytosol] + Coprogen [cytosol] + H+ [cytosol] + Phosphate [cytosol]
   Genes: fhuB and fhuC and fhuD

92. Dimethyl sulfoxide transport via diffusion (periplasm) (DMSOtpp)
   Dimethyl sulfoxide [periplasm] <=> Dimethyl sulfoxide [cytosol]
   Genes: none (spontaneous)

93. D-serine transport in via proton symport (periplasm) (DSERt2pp)
   H+ [periplasm] + D-Serine [periplasm] => H+ [cytosol] + D-Serine [cytosol]
   Genes: cycA

94. Deoxyuridine transport in via proton symport (periplasm) (DURIt2pp)
   Deoxyuridine [periplasm] + H+ [periplasm] => Deoxyuridine [cytosol] + H+ [cytosol]
   Genes: nupG or nupC

95. Ethanolamine transport in via proton symport (ETHAt2pp)
   Ethanolamine [periplasm] + H+ [periplasm] => Ethanolamine [cytosol] + H+ [cytosol]

96. L-carnitine transport via ABC system (periplasm) (CRNabcpp)
   ATP [cytosol] + L-Carnitine [periplasm] + H2O [cytosol] => ADP [cytosol] + L-Carnitine [cytosol] + H+ [cytosol] + Phosphate [cytosol]
   Genes: proV and proW and proX

97. L-carnitine outward transport (H+ antiport) (CRNt2rpp)
   L-Carnitine [periplasm] + H+ [periplasm] <=> L-Carnitine [cytosol] + H+ [cytosol]
   Genes: proP

98. Ethanesulfonate transport via ABC system (periplasm) (ETHSO3abcpp)
   ATP [cytosol] + Ethanesulfonate [periplasm] + H2O [cytosol] => ADP [cytosol] + Ethanesulfonate [cytosol] + H+ [cytosol] + Phosphate [cytosol]
   Genes: ycbO and ycbE and ycbM

99. Ethanol reversible transport via diffusion (periplasm) (ETOHtrpp)
   Ethanol [periplasm] <=> Ethanol [cytosol]
   Genes: none (spontaneous)

100. Fructose-6-phosphate transport via phosphate antiport (periplasm) (F6Pt6_2pp)
   D-Fructose 6-phosphate [periplasm] + 2 Phosphate [cytosol] => D-Fructose 6-phosphate [cytosol] + 2 Phosphate [periplasm]
   Genes: uhpT

101. Carnitine/butyrobetaine antiporter (periplasm) (CRNt7pp)
   L-Carnitine [periplasm] + Gamma-butyrobetaine [cytosol] => L-Carnitine [cytosol] + Gamma-butyrobetaine [periplasm]
   Genes: caiT

102. Formaldehyde transport via diffusion (periplasm) (FALDtpp)
   Formaldehyde [periplasm] <=> Formaldehyde [cytosol]
   Genes: none (spontaneous)

103. Cytosine transport in via proton symport (periplasm) (CSNt2pp)
   Cytosine [periplasm] + H+ [periplasm] => Cytosine [cytosol] + H+ [cytosol]
   Genes: codB

104. Enterochelin transport (secretion) (FEENTERtpp)
   Enterochelin [cytosol] + H+ [periplasm] => Enterochelin [periplasm] + H+ [cytosol]
   Genes: ybdA

105. Crotonobetaine transport via ABC system (periplasm) (CTBTabcpp)
   ATP [cytosol] + Crotonobetaine [periplasm] + H2O [cytosol] => ADP [cytosol] + Crotonobetaine [cytosol] + H+ [cytosol] + Phosphate [cytosol]
   Genes: proV and proW and proX

106. Cronobetaine outward transport (H+ antiport) (CTBTt2rpp)
   Crotonobetaine [periplasm] + H+ [periplasm] <=> Crotonobetaine [cytosol] + H+ [cytosol]
   Genes: proP

107. Fructose transport via PEP:Pyr PTS (f6p generating) (periplasm) (FRUpts2pp)
   D-Fructose [periplasm] + Phosphoenolpyruvate [cytosol] => D-Fructose 6-phosphate [cytosol] + Pyruvate [cytosol]
   Genes: manX and manY and manZ and ptsH and ptsI

108. D-fructose transport via PEP:Pyr PTS (periplasm) (FRUptspp)
   D-Fructose [periplasm] + Phosphoenolpyruvate [cytosol] => D-Fructose 1-phosphate [cytosol] + Pyruvate [cytosol]
   Genes: fruA and UTI89_C2444 and ptsH and ptsI

109. L-fucose transport via proton symport (periplasm) (FUCtpp)
   L-Fucose [periplasm] + H+ [periplasm] <=> L-Fucose [cytosol] + H+ [cytosol]
   Genes: fucP

110. Fumarate transport via proton symport (2 H) (periplasm) (FUMt2_2pp)
   Fumarate [periplasm] + 2 H+ [periplasm] => Fumarate [cytosol] + 2 H+ [cytosol]
   Genes: dctA

111. Fumarate transport via proton symport (3 H) (periplasm) (FUMt2_3pp)
   Fumarate [periplasm] + 3 H+ [periplasm] => Fumarate [cytosol] + 3 H+ [cytosol]
   Genes: dcuA or dcuB or dcuC

112. Glucose-6-phosphate transport via phosphate antiport (periplasm) (G6Pt6_2pp)
   D-Glucose 6-phosphate [periplasm] + 2 Phosphate [cytosol] => D-Glucose 6-phosphate [cytosol] + 2 Phosphate [periplasm]
   Genes: uhpT

113. Sn-glycerol-3-phosphocholine transport via ABC system (periplasm) (G3PCabcpp)
   ATP [cytosol] + Sn-Glycero-3-phosphocholine [periplasm] + H2O [cytosol] => ADP [cytosol] + Sn-Glycero-3-phosphocholine [cytosol] + H+ [cytosol] + Phosphate [cytosol]
   Genes: ugpA and ugpB and ugpC and ugpE

114. Sn-glycerol-3-phosphoethanolamine transport via ABC system (periplasm) (G3PEabcpp)
   ATP [cytosol] + Sn-Glycero-3-phosphoethanolamine [periplasm] + H2O [cytosol] => ADP [cytosol] + Sn-Glycero-3-phosphoethanolamine [cytosol] + H+ [cytosol] + Phosphate [cytosol]
   Genes: ugpA and ugpB and ugpC and ugpE

115. Sn-glycerol-3-phosphoglycerol transport via ABC system (periplasm) (G3PGabcpp)
   ATP [cytosol] + Glycerophosphoglycerol [periplasm] + H2O [cytosol] => ADP [cytosol] + Glycerophosphoglycerol [cytosol] + H+ [cytosol] + Phosphate [cytosol]
   Genes: ugpA and ugpB and ugpC and ugpE

116. Sn-glycerol-3-phosphoethanolamine transport via ABC system (periplasm) (G3PIabcpp)
   ATP [cytosol] + Sn-Glycero-3-phospho-1-inositol [periplasm] + H2O [cytosol] => ADP [cytosol] + Sn-Glycero-3-phospho-1-inositol [cytosol] + H+ [cytosol] + Phosphate [cytosol]
   Genes: ugpA and ugpB and ugpC and ugpE

117. Sn-glycerol-3-phosphoserine transport via ABC system (periplasm) (G3PSabcpp)
   ATP [cytosol] + Glycerophosphoserine [periplasm] + H2O [cytosol] => ADP [cytosol] + Glycerophosphoserine [cytosol] + H+ [cytosol] + Phosphate [cytosol]
   Genes: ugpA and ugpB and ugpC and ugpE

118. D-galactonate transport via proton symport (periplasm) (GALCTNt2pp)
   D-Galactonate [periplasm] + H+ [periplasm] => D-Galactonate [cytosol] + H+ [cytosol]
   Genes: dgoT

119. D-galactarte transport via proton symport, reversible (periplasm) (GALCTt2rpp)
   D-Galactarate [periplasm] + H+ [periplasm] <=> D-Galactarate [cytosol] + H+ [cytosol]
   Genes: UTI89_C3159 or yhaU

120. Galactitol transport via PEP:Pyr PTS (periplasm) (GALTptspp)
   Galactitol [periplasm] + Phosphoenolpyruvate [cytosol] => Galactitol 1-phosphate [cytosol] + Pyruvate [cytosol]
   Genes: gatA and gatB and gatC and ptsH and ptsI

121. D-galacturonate transport via proton symport, reversible (periplasm) (GALURt2rpp)
   D-Galacturonate [periplasm] + H+ [periplasm] <=> D-Galacturonate [cytosol] + H+ [cytosol]
   Genes: exuT

122. D-glycerate transport via proton symport, reversible (periplasm) (GLYCAt2rpp)
   (R)-Glycerate [periplasm] + H+ [periplasm] <=> (R)-Glycerate [cytosol] + H+ [cytosol]
   Genes: UTI89_C3159 or yhaU

123. D-galactose transport via ABC system (periplasm) (GALabcpp), EC 3.6.3.17
   ATP [cytosol] + D-Galactose [periplasm] + H2O [cytosol] => ADP [cytosol] + D-Galactose [cytosol] + H+ [cytosol] + Phosphate [cytosol]
   Genes: (mglA and mglB and mglC) or (yjfF and ytfQ and ytfR and ytfT)

124. D-galactose transport in via proton symport (periplasm) (GALt2pp)
   D-Galactose [periplasm] + H+ [periplasm] => D-Galactose [cytosol] + H+ [cytosol]
   Genes: galP

125. D-Glucosamine 6-phosphate transport via phosphate antiport (periplasm) (GAM6Pt6_2pp)
   D-Glucosamine 6-phosphate [periplasm] + 2 Phosphate [cytosol] => D-Glucosamine 6-phosphate [cytosol] + 2 Phosphate [periplasm]
   Genes: uhpT

126. D-glucosamine transport via PEP:Pyr PTS (periplasm) (GAMptspp)
   D-Glucosamine [periplasm] + Phosphoenolpyruvate [cytosol] => D-Glucosamine 6-phosphate [cytosol] + Pyruvate [cytosol]
   Genes: manX and manY and manZ and ptsH and ptsI

127. Glycolate transport via proton symport, reversible (periplasm) (GLYCLTt2rpp)
   Glycolate [periplasm] + H+ [periplasm] <=> Glycolate [cytosol] + H+ [cytosol]
   Genes: glcA

128. Glycolate transport via sodium symport (periplasm) (GLYCLTt4pp)
   Glycolate [periplasm] + Sodium [periplasm] => Glycolate [cytosol] + Sodium [cytosol]
   Genes: yjcG

129. D-glucarate transport via proton symport, reversible (periplasm) (GLCRt2rpp)
   D-Glucarate [periplasm] + H+ [periplasm] <=> D-Glucarate [cytosol] + H+ [cytosol]
   Genes: yhaU or UTI89_C3159

130. Glycerol transport via channel (periplasm) (GLYCtpp)
   Glycerol [cytosol] <=> Glycerol [periplasm]
   Genes: glpF (can also be spontaneous)

131. Glycine transport in via proton symport (periplasm) (GLYt2pp_copy1)
   Glycine [periplasm] + H+ [periplasm] => Glycine [cytosol] + H+ [cytosol]
   Genes: cycA

132. Glycine transport in via proton symport (periplasm) (GLYt2pp_copy2)
   Glycine [periplasm] + H+ [periplasm] <=> Glycine [cytosol] + H+ [cytosol]

133. Glycine transport in via sodium symport (periplasm) (GLYt4pp)
   Glycine [periplasm] + Sodium [periplasm] => Glycine [cytosol] + Sodium [cytosol]
   Genes: yaaJ

134. D-gluconate transport via proton symport, reversible (periplasm) (GLCNt2rpp)
   D-Gluconate [periplasm] + H+ [periplasm] <=> D-Gluconate [cytosol] + H+ [cytosol]
   Genes: gntU or gntT or idnT

135. Glycerol-3-phosphate : phosphate antiporter (periplasm) (GLYC3Pt6pp)
   Glycerol 3-phosphate [periplasm] + Phosphate [cytosol] => Glycerol 3-phosphate [cytosol] + Phosphate [periplasm]
   Genes: glpT

136. D-glucuronate transport via proton symport, reversible (periplasm) (GLCURt2rpp)
   D-Glucuronate [periplasm] + H+ [periplasm] <=> D-Glucuronate [cytosol] + H+ [cytosol]
   Genes: kdgT or exuT

137. D-glucose transport via ABC system (periplasm) (GLCabcpp), EC 3.6.3.17
   ATP [cytosol] + D-Glucose [periplasm] + H2O [cytosol] => ADP [cytosol] + D-Glucose [cytosol] + H+ [cytosol] + Phosphate [cytosol]
   Genes: mglA and mglB and mglC

138. Guanine transport in via proton symport (periplasm) (GUAt2pp)
   Guanine [periplasm] + H+ [periplasm] => Guanine [cytosol] + H+ [cytosol]
   Genes: yicE

139. Guanine transport via diffusion (periplasm) (GUAtpp)
   Guanine [periplasm] <=> Guanine [cytosol]

140. D-glucose transport via PEP:Pyr PTS (periplasm) (GLCptspp)
   D-Glucose [periplasm] + Phosphoenolpyruvate [cytosol] => D-Glucose 6-phosphate [cytosol] + Pyruvate [cytosol]
   Genes: (crr and malX and ptsH and ptsI) or (crr and UTI89_C1228 and ptsH and ptsI) or (manX and manY and manZ and ptsH and ptsI)

141. Guanosine transport in via proton symport (periplasm) (GSNt2pp)
   Guanosine [periplasm] + H+ [periplasm] => Guanosine [cytosol] + H+ [cytosol]
   Genes: nupG

142. D-glucose transport in via proton symport (periplasm) (GLCt2pp)
   D-Glucose [periplasm] + H+ [periplasm] => D-Glucose [cytosol] + H+ [cytosol]
   Genes: galP

143. H2O transport via diffusion (periplasm) (H2Otpp)
   H2O [periplasm] <=> H2O [cytosol]
   Genes: aqpZ (can also be spontaneous)

144. H2s transport (periplasm) (H2St1pp)
   Hydrogen sulfide [cytosol] => Hydrogen sulfide [periplasm]
   Genes: none (spontaneous)

145. Hydrogen transport diffusion (periplasm) (H2tpp)
   Hydrogen [periplasm] <=> Hydrogen [cytosol]
   Genes: none (spontaneous)

146. L-histidine transport via ABC system (periplasm) (HISabcpp), EC 3.6.3.21
   ATP [cytosol] + H2O [cytosol] + L-Histidine [periplasm] => ADP [cytosol] + H+ [cytosol] + L-Histidine [cytosol] + Phosphate [cytosol]
   Genes: hisJ and hisM and hisP and hisQ

147. L-histidine reversible transport via proton symport (periplasm) (HISt2rpp)
   H+ [periplasm] + L-Histidine [periplasm] <=> H+ [cytosol] + L-Histidine [cytosol]
   Genes: aroP

148. L-homoserineserine efflux via proton symport (HOMt2pp)
   H+ [periplasm] + L-Homoserine [cytosol] => H+ [cytosol] + L-Homoserine [periplasm]
   Genes: ybiF or rhtB

149. Hexanoate transport via proton symport, reversible (periplasm) (HEXt2rpp)
   H+ [periplasm] + Hexanoate (n-C6:0) [periplasm] <=> H+ [cytosol] + Hexanoate (n-C6:0) [cytosol]
   Genes: atoE

150. L-glutamine transport via ABC system (periplasm) (GLNabcpp), EC 3.6.3.21
   ATP [cytosol] + L-Glutamine [periplasm] + H2O [cytosol] => ADP [cytosol] + L-Glutamine [cytosol] + H+ [cytosol] + Phosphate [cytosol]
   Genes: glnH and glnP and glnQ

151. Hypoxanthine transport (periplasm) (HYXNtpp)
   Hypoxanthine [periplasm] <=> Hypoxanthine [cytosol]

152. L-isoleucine transport via ABC system (periplasm) (ILEabcpp)
   ATP [cytosol] + H2O [cytosol] + L-Isoleucine [periplasm] => ADP [cytosol] + H+ [cytosol] + L-Isoleucine [cytosol] + Phosphate [cytosol]
   Genes: livF and livG and livH and livJ and livM

153. L-isoleucine reversible transport via proton symport (periplasm) (ILEt2rpp)
   H+ [periplasm] + L-Isoleucine [periplasm] <=> H+ [cytosol] + L-Isoleucine [cytosol]
   Genes: brnQ

154. L-idonate transport via proton symport, reversible (periplasm) (IDONt2rpp), EC 3.6.3
   H+ [periplasm] + L-Idonate [periplasm] <=> H+ [cytosol] + L-Idonate [cytosol]
   Genes: idnT

155. Indole transport via proton symport, reversible (periplasm) (INDOLEt2rpp)
   H+ [periplasm] + Indole [periplasm] <=> H+ [cytosol] + Indole [cytosol]
   Genes: mtr

156. Na+/myo-inositol symporter (periplasm) (INOSTt4pp)
   Myo-Inositol [periplasm] + Sodium [periplasm] => Myo-Inositol [cytosol] + Sodium [cytosol]
   Genes: yidK

157. Inosine transport in via proton symport (periplasm) (INSt2pp_copy1)
   H+ [periplasm] + Inosine [periplasm] => H+ [cytosol] + Inosine [cytosol]
   Genes: nupG

158. Inosine transport in via proton symport (periplasm) (INSt2pp_copy2)
   H+ [periplasm] + Inosine [periplasm] <=> H+ [cytosol] + Inosine [cytosol]
   Genes: xapB

159. L-alanyl-D-glutamate transport in via proton symport (periplasm) (LALADGLUtpp)
   L-alanine-D-glutamate [periplasm] + H+ [periplasm] => L-alanine-D-glutamate [cytosol] + H+ [cytosol]
   Genes: ydgR or yhiP or yjdL or ybgH

160. L-alanyl-L-glutamate transport in via proton symport (periplasm) (LALALGLUtpp)
   L-alanine-L-glutamate [periplasm] + H+ [periplasm] => L-alanine-L-glutamate [cytosol] + H+ [cytosol]
   Genes: ydgR or yhiP or yjdL or ybgH

161. Isethionate transport via ABC system (periplasm) (ISETACabcpp)
   ATP [cytosol] + H2O [cytosol] + Isethionic acid [periplasm] => ADP [cytosol] + H+ [cytosol] + Isethionic acid [cytosol] + Phosphate [cytosol]
   Genes: (tauA and tauB and tauC) or (ycbO and ycbE and ycbM)

162. KDO(2)-lipid IV A transport via ABC system (periplasm) (K2L4Aabcpp)
   ATP [cytosol] + H2O [cytosol] + KDO(2)-lipid IV(A) [cytosol] => ADP [cytosol] + H+ [cytosol] + KDO(2)-lipid IV(A) [periplasm] + Phosphate [cytosol]
   Genes: msbA

163. L-leucine transport via ABC system (periplasm) (LEUabcpp)
   ATP [cytosol] + H2O [cytosol] + L-Leucine [periplasm] => ADP [cytosol] + H+ [cytosol] + L-Leucine [cytosol] + Phosphate [cytosol]
   Genes: (livF and livG and livH and livJ and livM) or (livF and livG and livH and livK and livM)

164. L-leucine reversible transport via proton symport (periplasm) (LEUt2rpp)
   H+ [periplasm] + L-Leucine [periplasm] <=> H+ [cytosol] + L-Leucine [cytosol]
   Genes: brnQ

165. L-lactate reversible transport via proton symport (periplasm) (L_LACt2rpp)
   H+ [periplasm] + L-Lactate [periplasm] <=> H+ [cytosol] + L-Lactate [cytosol]
   Genes: glcA

166. Lipoate transport via proton symport (periplasm) (LIPOt2pp)
   H+ [periplasm] + Lipoate [periplasm] => H+ [cytosol] + Lipoate [cytosol]

167. L-glutamate transport via ABC system (periplasm) (GLUabcpp), EC 3.6.3.21
   ATP [cytosol] + L-Glutamate [periplasm] + H2O [cytosol] => ADP [cytosol] + L-Glutamate [cytosol] + H+ [cytosol] + Phosphate [cytosol]
   Genes: ybeJ and gltJ and gltK and gltL

168. 4-aminobutyrate/glutamate antiport (periplasm) (GLUABUTt7pp)
   4-Aminobutanoate [cytosol] + L-Glutamate [periplasm] <=> 4-Aminobutanoate [periplasm] + L-Glutamate [cytosol]
   Genes: xasA